Caption: Representation of the β-oxidation of palmitic acid in the mitochondria (according to Carracedo et al. [], with permission of the Nature Publishimg Group). Acyl-CoAs enter the fatty acid oxidation pathway in which they are dehydrogenated, hydrated, and decarboxylated cyclically. This results in the progressive shortening of the fatty acid. The produced NADH and FADH2 can be used for ATP production in the electron transport chain, and acetyl-CoA can enter the Krebs cycle. S-CoA: free coenzyme A.
Paper: A “Weird” Mitochondrial Fatty Acid Oxidation as a Metabolic “Secret” of Cancer. Zhivko Zhelev, et al. Oxid Med Cell Longev. 2022;2022:2339584. PMC8847026, F7
Pathway figure: “Weird” Mitochondrial Fatty Acid Oxidation as a Metabolic “Secret” of Cancer
